Roles of shati on dopamine uptake – the relationship shati and TNFA
Roles of a Novel Molecule ‘Shati’ in the Development of Methamphetamine-Induced Dependence. Minae Niwa, et al. Curr Neuropharmacol. 2011 Mar;9(1):104-108. PMC3137161, F1

Roles of shati on dopamine uptake – the relationship shati and TNF-α. TNF-α increased dopamine uptake via the mitogen-activated protein kinase kinase (MEK) signaling pathway in PC12 cells. The increase was antagonized by the anti-TNF-α antibody (Ab) and soluble TNF receptor I (sRI), suggesting that TNF-α certainly increases dopamine uptake in PC12 cells. Moreover, TNF-α inhibited the methamphetamine-induced decrease in dopamine uptake in PC12 cells. Overexpression of shati increased dopamine uptake and inhibited the methamphetamine-induced decrease in dopamine uptake in PC12 cells by increasing TNF-α expression, since these effects were antagonized by anti-TNF-α antibody and soluble TNF receptor I.

Automatic matches of the figure's words to Homo sapiens gene names (unchecked): TNF, SRI, MICE
